benzo(a)pyrene-DNA adduct
Mus musculus, Comparative Toxicogenomics Database, MeSH C056612

Interactions in context:
- [Lipopolysaccharides inhibits the reaction [Benzo(a)pyrene results in increased activity of CYP1A1 protein]] which results in increased abundance of benzo(a)pyrene-DNA adduct (PMID 25911668)
- POR protein affects the reaction [Benzo(a)pyrene affects the chemical synthesis of benzo(a)pyrene-DNA adduct] (PMID 29368147)
- POR protein results in decreased abundance of benzo(a)pyrene-DNA adduct (PMID 22759596)

Effects on cell and tissue processes:
- [1-methylanthracene co-treated with fluoranthene] promotes the reaction [[Benzo(a)pyrene results in increased cellular response to DNA damage stimulus] which results in increased abundance of benzo(a)pyrene-DNA adduct], in Pulmonary Alveoli, Cell Line (PMID 29170806)
- [Benzo(a)pyrene results in increased cellular response to DNA damage stimulus] which results in increased abundance of benzo(a)pyrene-DNA adduct, in Pulmonary Alveoli, Cell Line (PMID 29170806)
- [Benzo(a)pyrene results in increased cellular response to DNA damage stimulus] which results in increased abundance of benzo(a)pyrene-DNA adduct, in Duodenum (PMID 34998820)
- [Benzo(a)pyrene results in increased cellular response to DNA damage stimulus] which results in increased abundance of benzo(a)pyrene-DNA adduct, in Colon (PMID 34998820)
- Dextran Sulfate inhibits the reaction [[Benzo(a)pyrene results in increased cellular response to DNA damage stimulus] which results in increased abundance of benzo(a)pyrene-DNA adduct], in Colon (PMID 34998820)
- Dextran Sulfate promotes the reaction [[Benzo(a)pyrene results in increased cellular response to DNA damage stimulus] which results in increased abundance of benzo(a)pyrene-DNA adduct], in Duodenum (PMID 34998820)
